Pathway figure: Targeting Heat-Shock Protein 90 in Cancer: An Update on Combination Therapy
Paper: Targeting Heat-Shock Protein 90 in Cancer: An Update on Combination Therapy. Xiude Ren, et al. Cells. 2022 Aug;11(16):2556. PMC9406578, F2
Text mining of the figure suggests these Homo sapiens genes: ATM, ILK, STAT3
Text mining of the figure suggests these Mus musculus genes: Atm, Om, Ilk, Hif1a, Stat3

Caption: HSP90 in tumor progression. Many HSP90 client proteins are involved in numerous processes related to tumor progression. Hsp90 interacts with hTERT promoter, increases level of telomerase and promote immortalization of cancer cells; HSP90α is secreted into ECM and activate precursor of MMP which causes the decomposition of extracellular matrix; HSP90 client ILK recruits other components of ILK-PINCH-Parvin complex which is related to tumor’s adhesion; HIF-1α is closely related to HSP90. HIF-1α can affect expression level of VEGF which promote angiogenesis through VRGF/VEGFR pathway; HIF-1α enhances the antiapoptotic effect of cancer cells by the antiapoptotic BCL-2 family; HSP90 is recruited by the MRN complex to DNA damage site and phosphorylated by MRN. HEP90 assist MRN to activate ATM and initiate a series pathways of DNA damage repair; HSP90 client Akt can promote antiapoptotic effect of cancer cells by downregulating components of the apoptotic machinery. Akt promote tumor growth by accelerating G1 progression. HSP90 escorts the antigenic peptides to the ER and the antigenic peptides are loaded onto the newly synthesized MHC-I molecules. The MHC-I molecules carrying antigenic peptides are transported to the surface of cancer cell.
